# 3-hydroxypropionate:NADP+ oxidoreductase
KEGG reaction R09289

Equation
3-Hydroxypropanoate + NADP+ <=> 3-Oxopropanoate + NADPH + H+

Compounds
* NADPH (C00005, C21H30N7O17P3)
* NADP+ (C00006, C21H29N7O17P3)
* H+ (C00080, H)
* 3-Oxopropanoate (C00222, C3H4O3)
* 3-Hydroxypropanoate (C01013, C3H6O3)

Substrate-product pairs
* NADPH / NADP+ (RC00001)
* 3-Oxopropanoate / 3-Hydroxypropanoate (RC00087)

Pathways
* Pyrimidine metabolism (map00240)
* Other carbon fixation pathways (map00720)
* Metabolic pathways (map01100)
* Microbial metabolism in diverse environments (map01120)
* Carbon metabolism (map01200)

Modules
* Hydroxypropionate-hydroxybutylate cycle (M00375)
* 3-Hydroxypropionate bi-cycle (M00376)
* Pyrimidine degradation, uracil => 3-hydroxypropanoate (M00939)

Enzymes
* 3-hydroxypropionate dehydrogenase (NADP+) (EC 1.1.1.298)
* (EC 1.1.1.-)

Orthologs
* 3-hydroxypropanoate dehydrogenase (rutE, K09019): E. coli rutE
* malonyl-CoA reductase / 3-hydroxypropionate dehydrogenase (NADP+) (mcr, K14468)
* 3-hydroxypropionate dehydrogenase (NADP+) (K15039)
* 3-hydroxy acid dehydrogenase / malonic semialdehyde reductase (ydfG, K16066): budding yeast ORA1; E. coli ydfG
* malonic semialdehyde reductase (K18602)
